Curated chemical-gene interactions, Comparative Toxicogenomics Database (part 3 of 4)
Organism: Homo sapiens

- [sotorasib co-treated with trametinib co-treated with the compound] results in increased expression of MAP4K1 mRNA (PMID 36139627)
- mirdametinib inhibits the reaction [the compound results in increased phosphorylation of MAPK1 protein] (PMID 24576621)
- mirdametinib inhibits the reaction [the compound results in increased phosphorylation of MAPK3 protein] (PMID 24576621)
- [sotorasib co-treated with trametinib co-treated with the compound] results in decreased expression of MARCHF4 mRNA (PMID 36139627)
- [sotorasib co-treated with trametinib co-treated with the compound] results in decreased expression of MAST4 mRNA (PMID 36139627)
- [sotorasib co-treated with trametinib co-treated with the compound] results in increased expression of MATN2 mRNA (PMID 36139627)
- benzyloxycarbonylleucyl-leucyl-leucine aldehyde inhibits the reaction [the compound results in decreased expression of MCL1 protein] (PMID 38479708)
- [Metformin co-treated with the compound] results in decreased expression of MCL1 protein (PMID 38479708)
- mirdametinib promotes the reaction [the compound results in decreased expression of MCL1 protein] (PMID 24576621)
- [the compound co-treated with Arsenic Trioxide] results in decreased expression of MCL1 mRNA (PMID 30316766)
- the compound promotes the reaction [mirdametinib results in decreased expression of MCL1 protein] (PMID 24576621)
- [sotorasib co-treated with trametinib co-treated with the compound] results in decreased expression of MCTP1 mRNA (PMID 36139627)
- [sotorasib co-treated with trametinib co-treated with the compound] results in increased expression of MDGA1 mRNA (PMID 36139627)
- [sotorasib co-treated with trametinib co-treated with the compound] results in increased expression of MEIS1 mRNA (PMID 36139627)
- [sotorasib co-treated with trametinib co-treated with the compound] results in increased expression of MEST mRNA (PMID 36139627)
- [sotorasib co-treated with trametinib co-treated with the compound] results in decreased expression of MID1 mRNA (PMID 36139627)
- [sotorasib co-treated with trametinib co-treated with the compound] results in decreased expression of MILR1 mRNA (PMID 36139627)
- [sotorasib co-treated with trametinib co-treated with the compound] results in increased expression of MINDY2-DT mRNA (PMID 36139627)
- [sotorasib co-treated with trametinib co-treated with the compound] results in decreased expression of MIR34AHG mRNA (PMID 36139627)
- [sotorasib co-treated with trametinib co-treated with the compound] results in decreased expression of MLPH mRNA (PMID 36139627)
- [sotorasib co-treated with trametinib co-treated with the compound] results in decreased expression of MMP1 mRNA (PMID 36139627)
- [sotorasib co-treated with trametinib co-treated with the compound] results in decreased expression of MMP12 mRNA (PMID 36139627)
- [sotorasib co-treated with trametinib co-treated with the compound] results in decreased expression of MMP13 mRNA (PMID 36139627)
- [sotorasib co-treated with trametinib co-treated with the compound] results in decreased expression of MMP14 mRNA (PMID 36139627)
- [sotorasib co-treated with trametinib co-treated with the compound] results in increased expression of MMP19 mRNA (PMID 36139627)
- [Metformin co-treated with the compound] results in decreased expression of MMP2 protein (PMID 38479708)
- [sotorasib co-treated with trametinib co-treated with the compound] results in decreased expression of MMP3 mRNA (PMID 36139627)
- [Metformin co-treated with the compound] results in decreased expression of MMP9 protein (PMID 38479708)
- [sotorasib co-treated with trametinib co-treated with the compound] results in decreased expression of MMP9 mRNA (PMID 36139627)
- [sotorasib co-treated with trametinib co-treated with the compound] results in decreased expression of MORN3 mRNA (PMID 36139627)
- [sotorasib co-treated with trametinib co-treated with the compound] results in increased expression of MPZL2 mRNA (PMID 36139627)
- [sotorasib co-treated with trametinib co-treated with the compound] results in increased expression of MRAP2 mRNA (PMID 36139627)
- [sotorasib co-treated with trametinib co-treated with the compound] results in increased expression of MT1F mRNA (PMID 36139627)
- [sotorasib co-treated with trametinib co-treated with the compound] results in increased expression of MT1G mRNA (PMID 36139627)
- [sotorasib co-treated with trametinib co-treated with the compound] results in decreased expression of MUC3A mRNA (PMID 36139627)
- [sotorasib co-treated with trametinib co-treated with the compound] results in decreased expression of MUC5B mRNA (PMID 36139627)
- [sotorasib co-treated with trametinib co-treated with the compound] results in decreased expression of MYBPH mRNA (PMID 36139627)
- [the compound co-treated with Arsenic Trioxide] results in decreased expression of MYC mRNA (PMID 30316766, 31539632)
- [sotorasib co-treated with trametinib co-treated with the compound] results in decreased expression of MYEOV mRNA (PMID 36139627)
- [sotorasib co-treated with trametinib co-treated with the compound] results in decreased expression of MYH15 mRNA (PMID 36139627)
- [sotorasib co-treated with trametinib co-treated with the compound] results in decreased expression of MYH16 mRNA (PMID 36139627)
- [sotorasib co-treated with trametinib co-treated with the compound] results in decreased expression of MYO10 mRNA (PMID 36139627)
- [sotorasib co-treated with trametinib co-treated with the compound] results in decreased expression of MYO15A mRNA (PMID 36139627)
- [sotorasib co-treated with trametinib co-treated with the compound] results in decreased expression of MYO15B mRNA (PMID 36139627)
- [sotorasib co-treated with trametinib co-treated with the compound] results in increased expression of MYO5C mRNA (PMID 36139627)
- [sotorasib co-treated with trametinib co-treated with the compound] results in decreased expression of MYO7B mRNA (PMID 36139627)
- [sotorasib co-treated with trametinib co-treated with the compound] results in decreased expression of N4BP3 mRNA (PMID 36139627)
- [sotorasib co-treated with trametinib co-treated with the compound] results in decreased expression of NAV3 mRNA (PMID 36139627)
- [sotorasib co-treated with trametinib co-treated with the compound] results in decreased expression of NDRG1 mRNA (PMID 36139627)
- [sotorasib co-treated with trametinib co-treated with the compound] results in decreased expression of NDRG4 mRNA (PMID 36139627)
- [sotorasib co-treated with trametinib co-treated with the compound] results in decreased expression of NDUFV2 mRNA (PMID 36139627)
- [sotorasib co-treated with trametinib co-treated with the compound] results in increased expression of NEDD9 mRNA (PMID 36139627)
- [sotorasib co-treated with trametinib co-treated with the compound] results in decreased expression of NES mRNA (PMID 36139627)
- [sotorasib co-treated with trametinib co-treated with the compound] results in decreased expression of NEURL3 mRNA (PMID 36139627)
- [sotorasib co-treated with trametinib co-treated with the compound] results in decreased expression of NGEF mRNA (PMID 36139627)
- [sotorasib co-treated with trametinib co-treated with the compound] results in decreased expression of NHSL1 mRNA (PMID 36139627)
- [sotorasib co-treated with trametinib co-treated with the compound] results in decreased expression of NHSL2 mRNA (PMID 36139627)
- [sotorasib co-treated with trametinib co-treated with the compound] results in decreased expression of NIM1K mRNA (PMID 36139627)
- [sotorasib co-treated with trametinib co-treated with the compound] results in decreased expression of NIPAL4 mRNA (PMID 36139627)
- [sotorasib co-treated with trametinib co-treated with the compound] results in decreased expression of NKX2-1 mRNA (PMID 36139627)
- [sotorasib co-treated with trametinib co-treated with the compound] results in decreased expression of NLGN1 mRNA (PMID 36139627)
- [sotorasib co-treated with trametinib co-treated with the compound] results in decreased expression of NLRP1 mRNA (PMID 36139627)
- [sotorasib co-treated with trametinib co-treated with the compound] results in increased expression of NMNAT2 mRNA (PMID 36139627)
- [sotorasib co-treated with trametinib co-treated with the compound] results in decreased expression of NOG mRNA (PMID 36139627)
- [sotorasib co-treated with trametinib co-treated with the compound] results in decreased expression of NOTCH4 mRNA (PMID 36139627)
- [sotorasib co-treated with trametinib co-treated with the compound] results in decreased expression of NPAS1 mRNA (PMID 36139627)
- [sotorasib co-treated with trametinib co-treated with the compound] results in increased expression of NPB mRNA (PMID 36139627)
- [sotorasib co-treated with trametinib co-treated with the compound] results in decreased expression of NPHS1 mRNA (PMID 36139627)
- [sotorasib co-treated with trametinib co-treated with the compound] results in decreased expression of NPR3 mRNA (PMID 36139627)
- [sotorasib co-treated with trametinib co-treated with the compound] results in decreased expression of NPTX1 mRNA (PMID 36139627)
- [sotorasib co-treated with trametinib co-treated with the compound] results in decreased expression of NR1D1 mRNA (PMID 36139627)
- [sotorasib co-treated with trametinib co-treated with the compound] results in decreased expression of NR3C2 mRNA (PMID 36139627)
- [sotorasib co-treated with trametinib co-treated with the compound] results in decreased expression of NREP mRNA (PMID 36139627)
- [sotorasib co-treated with trametinib co-treated with the compound] results in increased expression of NRP1 mRNA (PMID 36139627)
- [sotorasib co-treated with trametinib co-treated with the compound] results in decreased expression of NRP2 mRNA (PMID 36139627)
- [sotorasib co-treated with trametinib co-treated with the compound] results in decreased expression of NT5E mRNA (PMID 36139627)
- [sotorasib co-treated with trametinib co-treated with the compound] results in decreased expression of NTSR1 mRNA (PMID 36139627)
- [sotorasib co-treated with trametinib co-treated with the compound] results in decreased expression of NYAP1 mRNA (PMID 36139627)
- [sotorasib co-treated with trametinib co-treated with the compound] results in increased expression of OAS1 mRNA (PMID 36139627)
- [sotorasib co-treated with trametinib co-treated with the compound] results in increased expression of OAS3 mRNA (PMID 36139627)
- [sotorasib co-treated with trametinib co-treated with the compound] results in increased expression of OASL mRNA (PMID 36139627)
- [sotorasib co-treated with trametinib co-treated with the compound] results in decreased expression of OBSCN mRNA (PMID 36139627)
- [sotorasib co-treated with trametinib co-treated with the compound] results in decreased expression of ONECUT3 mRNA (PMID 36139627)
- [sotorasib co-treated with trametinib co-treated with the compound] results in increased expression of OR2B6 mRNA (PMID 36139627)
- [sotorasib co-treated with trametinib co-treated with the compound] results in increased expression of OR7E7P mRNA (PMID 36139627)
- [sotorasib co-treated with trametinib co-treated with the compound] results in decreased expression of OSGIN1 mRNA (PMID 36139627)
- [sotorasib co-treated with trametinib co-treated with the compound] results in increased expression of P2RX6 mRNA (PMID 36139627)
- [sotorasib co-treated with trametinib co-treated with the compound] results in increased expression of P3H2 mRNA (PMID 36139627)
- [sotorasib co-treated with trametinib co-treated with the compound] results in increased expression of PAG1 mRNA (PMID 36139627)
- [sotorasib co-treated with trametinib co-treated with the compound] results in decreased expression of PAQR5 mRNA (PMID 36139627)
- [sotorasib co-treated with trametinib co-treated with the compound] results in decreased expression of PAQR9 mRNA (PMID 36139627)
- [mirdametinib co-treated with the compound] results in increased cleavage of PARP1 protein (PMID 24576621)
- [sotorasib co-treated with trametinib co-treated with the compound] results in increased expression of PBLD mRNA (PMID 36139627)
- [sotorasib co-treated with trametinib co-treated with the compound] results in increased expression of PCDHB12 mRNA (PMID 36139627)
- [sotorasib co-treated with trametinib co-treated with the compound] results in decreased expression of PDE2A mRNA (PMID 36139627)
- [sotorasib co-treated with trametinib co-treated with the compound] results in decreased expression of PDP2 mRNA (PMID 36139627)
- [sotorasib co-treated with trametinib co-treated with the compound] results in decreased expression of PER1 mRNA (PMID 36139627)
- [sotorasib co-treated with trametinib co-treated with the compound] results in decreased expression of PFKFB4 mRNA (PMID 36139627)
- [sotorasib co-treated with trametinib co-treated with the compound] results in increased expression of PFN4 mRNA (PMID 36139627)
- [sotorasib co-treated with trametinib co-treated with the compound] results in increased expression of PGBD5 mRNA (PMID 36139627)
- [sotorasib co-treated with trametinib co-treated with the compound] results in decreased expression of PHLDA2 mRNA (PMID 36139627)
- [sotorasib co-treated with trametinib co-treated with the compound] results in increased expression of PHOSPHO1 mRNA (PMID 36139627)
- [sotorasib co-treated with trametinib co-treated with the compound] results in increased expression of PHTF1 mRNA (PMID 36139627)
- [sotorasib co-treated with trametinib co-treated with the compound] results in decreased expression of PHYHIP mRNA (PMID 36139627)
- [sotorasib co-treated with trametinib co-treated with the compound] results in increased expression of PIEZO2 mRNA (PMID 36139627)
- [sotorasib co-treated with trametinib co-treated with the compound] results in decreased expression of PIK3CD-AS2 mRNA (PMID 36139627)
- [sotorasib co-treated with trametinib co-treated with the compound] results in increased expression of PIK3IP1 mRNA (PMID 36139627)
- [sotorasib co-treated with trametinib co-treated with the compound] results in increased expression of PIK3R3 mRNA (PMID 36139627)
- [Arsenic Trioxide co-treated with the compound] results in decreased expression of PIN1 mRNA (PMID 31539632)
- [sotorasib co-treated with trametinib co-treated with the compound] results in decreased expression of PIWIL2 mRNA (PMID 36139627)
- [sotorasib co-treated with trametinib co-treated with the compound] results in decreased expression of PKD1L2 mRNA (PMID 36139627)
- [sotorasib co-treated with trametinib co-treated with the compound] results in increased expression of PLAAT4 mRNA (PMID 36139627)
- [sotorasib co-treated with trametinib co-treated with the compound] results in decreased expression of PLAC1 mRNA (PMID 36139627)
- [sotorasib co-treated with trametinib co-treated with the compound] results in decreased expression of PLAG1 mRNA (PMID 36139627)
- [sotorasib co-treated with trametinib co-treated with the compound] results in increased expression of PLAT mRNA (PMID 36139627)
- [sotorasib co-treated with trametinib co-treated with the compound] results in decreased expression of PLAUR mRNA (PMID 36139627)
- [sotorasib co-treated with trametinib co-treated with the compound] results in decreased expression of PLCXD3 mRNA (PMID 36139627)
- [sotorasib co-treated with trametinib co-treated with the compound] results in increased expression of PLD1 mRNA (PMID 36139627)
- [sotorasib co-treated with trametinib co-treated with the compound] results in decreased expression of PLEK2 mRNA (PMID 36139627)
- [sotorasib co-treated with trametinib co-treated with the compound] results in decreased expression of PLIN1 mRNA (PMID 36139627)
- [sotorasib co-treated with trametinib co-treated with the compound] results in decreased expression of PLIN4 mRNA (PMID 36139627)
- [sotorasib co-treated with trametinib co-treated with the compound] results in increased expression of PLXNA2 mRNA (PMID 36139627)
- [sotorasib co-treated with trametinib co-treated with the compound] results in decreased expression of PODXL mRNA (PMID 36139627)
- [sotorasib co-treated with trametinib co-treated with the compound] results in decreased expression of POFUT4 mRNA (PMID 36139627)
- [sotorasib co-treated with trametinib co-treated with the compound] results in increased expression of POLR2J3 mRNA (PMID 36139627)
- [sotorasib co-treated with trametinib co-treated with the compound] results in decreased expression of POU2F2 mRNA (PMID 36139627)
- [sotorasib co-treated with trametinib co-treated with the compound] results in decreased expression of POU2F3 mRNA (PMID 36139627)
- [sotorasib co-treated with trametinib co-treated with the compound] results in decreased expression of POU5F1B mRNA (PMID 36139627)
- [sotorasib co-treated with trametinib co-treated with the compound] results in decreased expression of POU6F1 mRNA (PMID 36139627)
- [sotorasib co-treated with trametinib co-treated with the compound] results in decreased expression of PPFIA3 mRNA (PMID 36139627)
- [sotorasib co-treated with trametinib co-treated with the compound] results in decreased expression of PPM1N mRNA (PMID 36139627)
- [sotorasib co-treated with trametinib co-treated with the compound] results in decreased expression of PPP1R16B mRNA (PMID 36139627)
- [sotorasib co-treated with trametinib co-treated with the compound] results in decreased expression of PRAG1 mRNA (PMID 36139627)
- [sotorasib co-treated with trametinib co-treated with the compound] results in decreased expression of PREX1 mRNA (PMID 36139627)
- [sotorasib co-treated with trametinib co-treated with the compound] results in decreased expression of PRICKLE1 mRNA (PMID 36139627)
- [sotorasib co-treated with trametinib co-treated with the compound] results in decreased expression of PRKG2 mRNA (PMID 36139627)
- [sotorasib co-treated with trametinib co-treated with the compound] results in decreased expression of PRND mRNA (PMID 36139627)
- [sotorasib co-treated with trametinib co-treated with the compound] results in increased expression of PRODH mRNA (PMID 36139627)
- [sotorasib co-treated with trametinib co-treated with the compound] results in decreased expression of PRODH2 mRNA (PMID 36139627)
- [sotorasib co-treated with trametinib co-treated with the compound] results in decreased expression of PRR5L mRNA (PMID 36139627)
- [sotorasib co-treated with trametinib co-treated with the compound] results in decreased expression of PRSS22 mRNA (PMID 36139627)
- [sotorasib co-treated with trametinib co-treated with the compound] results in decreased expression of PRSS53 mRNA (PMID 36139627)
- [sotorasib co-treated with trametinib co-treated with the compound] results in decreased expression of PRTN3 mRNA (PMID 36139627)
- [sotorasib co-treated with trametinib co-treated with the compound] results in decreased expression of PSD3 mRNA (PMID 36139627)
- [sotorasib co-treated with trametinib co-treated with the compound] results in decreased expression of PSG1 mRNA (PMID 36139627)
- [sotorasib co-treated with trametinib co-treated with the compound] results in decreased expression of PSG8 mRNA (PMID 36139627)
- [sotorasib co-treated with trametinib co-treated with the compound] results in decreased expression of PSG9 mRNA (PMID 36139627)
- [sotorasib co-treated with trametinib co-treated with the compound] results in increased expression of PSMB10 mRNA (PMID 36139627)
- [sotorasib co-treated with trametinib co-treated with the compound] results in increased expression of PSMB9 mRNA (PMID 36139627)
- [sotorasib co-treated with trametinib co-treated with the compound] results in decreased expression of PTGIR mRNA (PMID 36139627)
- [sotorasib co-treated with trametinib co-treated with the compound] results in decreased expression of PTK6 mRNA (PMID 36139627)
- [sotorasib co-treated with trametinib co-treated with the compound] results in increased expression of PXMP2 mRNA (PMID 36139627)
- [sotorasib co-treated with trametinib co-treated with the compound] results in decreased expression of PYGB mRNA (PMID 36139627)
- [sotorasib co-treated with trametinib co-treated with the compound] results in decreased expression of RAB11FIP4 mRNA (PMID 36139627)
- [sotorasib co-treated with trametinib co-treated with the compound] results in decreased expression of RAB38 mRNA (PMID 36139627)
- [sotorasib co-treated with trametinib co-treated with the compound] results in decreased expression of RAB39A mRNA (PMID 36139627)
- [sotorasib co-treated with trametinib co-treated with the compound] results in decreased expression of RAB7B mRNA (PMID 36139627)
- [sotorasib co-treated with trametinib co-treated with the compound] results in decreased expression of RAC2 mRNA (PMID 36139627)
- [sotorasib co-treated with trametinib co-treated with the compound] results in decreased expression of RAPGEF5 mRNA (PMID 36139627)
- [sotorasib co-treated with trametinib co-treated with the compound] results in decreased expression of RASA4 mRNA (PMID 36139627)
- [sotorasib co-treated with trametinib co-treated with the compound] results in decreased expression of RASA4B mRNA (PMID 36139627)
- [sotorasib co-treated with trametinib co-treated with the compound] results in increased expression of RASL11A mRNA (PMID 36139627)
- [sotorasib co-treated with trametinib co-treated with the compound] results in decreased expression of RASSF9 mRNA (PMID 36139627)
- [sotorasib co-treated with trametinib co-treated with the compound] results in increased expression of REEP1 mRNA (PMID 36139627)
- [sotorasib co-treated with trametinib co-treated with the compound] results in decreased expression of REM2 mRNA (PMID 36139627)
- [sotorasib co-treated with trametinib co-treated with the compound] results in decreased expression of RGMB mRNA (PMID 36139627)
- [sotorasib co-treated with trametinib co-treated with the compound] results in increased expression of RIBC2 mRNA (PMID 36139627)
- [sotorasib co-treated with trametinib co-treated with the compound] results in decreased expression of RIMKLA mRNA (PMID 36139627)
- [sotorasib co-treated with trametinib co-treated with the compound] results in decreased expression of RNF182 mRNA (PMID 36139627)
- [sotorasib co-treated with trametinib co-treated with the compound] results in decreased expression of RNF223 mRNA (PMID 36139627)
- [sotorasib co-treated with trametinib co-treated with the compound] results in decreased expression of ROBO4 mRNA (PMID 36139627)
- [sotorasib co-treated with trametinib co-treated with the compound] results in decreased expression of ROR1-AS1 mRNA (PMID 36139627)
- [sotorasib co-treated with trametinib co-treated with the compound] results in decreased expression of ROR2 mRNA (PMID 36139627)
- [sotorasib co-treated with trametinib co-treated with the compound] results in decreased expression of RORA mRNA (PMID 36139627)
- [sotorasib co-treated with trametinib co-treated with the compound] results in increased expression of RPP38-DT mRNA (PMID 36139627)
- [sotorasib co-treated with trametinib co-treated with the compound] results in decreased expression of RPS4XP2 mRNA (PMID 36139627)
- mirdametinib promotes the reaction [the compound results in decreased phosphorylation of RPS6 protein] (PMID 24576621)
- [sotorasib co-treated with trametinib co-treated with the compound] results in decreased expression of RRAGD mRNA (PMID 36139627)
- [sotorasib co-treated with trametinib co-treated with the compound] results in increased expression of RSPO1 mRNA (PMID 36139627)
- [sotorasib co-treated with trametinib co-treated with the compound] results in decreased expression of RTN2 mRNA (PMID 36139627)
- [sotorasib co-treated with trametinib co-treated with the compound] results in increased expression of RTP4 mRNA (PMID 36139627)
- [sotorasib co-treated with trametinib co-treated with the compound] results in decreased expression of RUNX2 mRNA (PMID 36139627)
- [sotorasib co-treated with trametinib co-treated with the compound] results in increased expression of RUSC1-AS1 mRNA (PMID 36139627)
- [sotorasib co-treated with trametinib co-treated with the compound] results in decreased expression of RXFP4 mRNA (PMID 36139627)
- [sotorasib co-treated with trametinib co-treated with the compound] results in decreased expression of RYR1 mRNA (PMID 36139627)
- [sotorasib co-treated with trametinib co-treated with the compound] results in increased expression of S100A2 mRNA (PMID 36139627)
- [sotorasib co-treated with trametinib co-treated with the compound] results in decreased expression of SALL4 mRNA (PMID 36139627)
- [sotorasib co-treated with trametinib co-treated with the compound] results in increased expression of SAMD15 mRNA (PMID 36139627)
- [sotorasib co-treated with trametinib co-treated with the compound] results in increased expression of SAMD9L mRNA (PMID 36139627)
- [sotorasib co-treated with trametinib co-treated with the compound] results in decreased expression of SAP30-DT mRNA (PMID 36139627)
- [sotorasib co-treated with trametinib co-treated with the compound] results in increased expression of SAP30L-AS1 mRNA (PMID 36139627)
- [sotorasib co-treated with trametinib co-treated with the compound] results in decreased expression of SAXO5 mRNA (PMID 36139627)
- [sotorasib co-treated with trametinib co-treated with the compound] results in decreased expression of SCARF1 mRNA (PMID 36139627)
- [sotorasib co-treated with trametinib co-treated with the compound] results in decreased expression of SCAT8 mRNA (PMID 36139627)
- [sotorasib co-treated with trametinib co-treated with the compound] results in decreased expression of SCIRT mRNA (PMID 36139627)
- [sotorasib co-treated with trametinib co-treated with the compound] results in decreased expression of SCNN1B mRNA (PMID 36139627)
- [sotorasib co-treated with trametinib co-treated with the compound] results in decreased expression of SDCBP2 mRNA (PMID 36139627)
- [sotorasib co-treated with trametinib co-treated with the compound] results in decreased expression of SEC14L2 mRNA (PMID 36139627)
- [sotorasib co-treated with trametinib co-treated with the compound] results in increased expression of SEMA3C mRNA (PMID 36139627)
- [sotorasib co-treated with trametinib co-treated with the compound] results in decreased expression of SEMA7A mRNA (PMID 36139627)
- [sotorasib co-treated with trametinib co-treated with the compound] results in decreased expression of SERPINA3 mRNA (PMID 36139627)
- [sotorasib co-treated with trametinib co-treated with the compound] results in decreased expression of SERPINA5 mRNA (PMID 36139627)
- [sotorasib co-treated with trametinib co-treated with the compound] results in decreased expression of SERPINB8 mRNA (PMID 36139627)
- [sotorasib co-treated with trametinib co-treated with the compound] results in decreased expression of SERPINE1 mRNA (PMID 36139627)
- [sotorasib co-treated with trametinib co-treated with the compound] results in decreased expression of SERPINE2 mRNA (PMID 36139627)
- [sotorasib co-treated with trametinib co-treated with the compound] results in increased expression of SERPINI1 mRNA (PMID 36139627)
- [sotorasib co-treated with trametinib co-treated with the compound] results in increased expression of SFN mRNA (PMID 36139627)
- [sotorasib co-treated with trametinib co-treated with the compound] results in increased expression of SFXN2 mRNA (PMID 36139627)
- [sotorasib co-treated with trametinib co-treated with the compound] results in decreased expression of SFXN3 mRNA (PMID 36139627)
- [sotorasib co-treated with trametinib co-treated with the compound] results in decreased expression of SH2D5 mRNA (PMID 36139627)
- [sotorasib co-treated with trametinib co-treated with the compound] results in decreased expression of SH3D21 mRNA (PMID 36139627)
- [sotorasib co-treated with trametinib co-treated with the compound] results in decreased expression of SH3TC2 mRNA (PMID 36139627)
- [sotorasib co-treated with trametinib co-treated with the compound] results in decreased expression of SH3TC2-DT mRNA (PMID 36139627)
- [sotorasib co-treated with trametinib co-treated with the compound] results in increased expression of SHF mRNA (PMID 36139627)
- [sotorasib co-treated with trametinib co-treated with the compound] results in decreased expression of SIGLEC15 mRNA (PMID 36139627)

Compound: NVP-BKM120 (MeSH C571178)
